Relations of Homo sapiens KDELR3 in Comparative Toxicogenomics Database, through Pathway Commons
This database curates links between chemicals and genes. Its gene-to-gene pairs are inferred by rule, often only because both genes are linked to the same chemical, so the cited papers may not show a direct effect.

KDELR3 has its expression controlled by PIK3CA [PMID 20453058]; TGFB1 [PMID 30165855].
KDELR3 is affected by (-)-epigallocatechin 3-gallate [PMID 22079256]; 17beta-estradiol [PMID 30165855]; 17beta-hydroxy-5alpha-androstan-3-one [PMID 29581250]; 5-aza-2'-deoxycytidine [PMID 23300844]; Arsenic [PMID 24525453]; Delta(9)-tetrahydrocannabinol [PMID 29691375]; N(alpha)-methyl-L-tryptophan [PMID 31054353]; Resveratrol [PMID 23557933]; Salinomycin [PMID 19682730]; T-2 toxin [PMID 31863870]; aflatoxin B1 [PMID 20106945]; all-trans-retinoic acid [PMID 17138961, 21934132, 33167477]; aristolochic acid A [PMID 33212167]; avobenzone [PMID 31016361]; benzo[a]pyrene [PMID 32234424]; bis(2-ethylhexyl) phthalate [PMID 31163220]; calcitriol [PMID 21592394]; cisplatin [PMID 23300844]; cobalt dichloride [PMID 19320972]; copper(II) sulfate [PMID 19549813]; cyclosporin A [PMID 20106945, 27989131]; cytarabine [PMID 21198554]; deoxynivalenol [PMID 31863870]; diazinon [PMID 22964155]; doxorubicin [PMID 29803840].
KDELR3 is affected by fragrance [PMID 24768652]; hydralazine [PMID 17183730]; methylmercury chloride [PMID 23179753]; niclosamide [PMID 36318118]; orlistat [PMID 18796435]; paracetamol [PMID 29067470, 33387578]; perfluorononanoic acid [PMID 32588087]; potassium chromate [PMID 22079256]; sodium arsenite [PMID 28589171]; sunitinib [PMID 31533062]; tert-butyl hydroperoxide [PMID 15336504]; testosterone [PMID 21592394]; trichostatin A [PMID 24935251]; urethane [PMID 28818685]; valproic acid [PMID 17183730, 19136453, 21427059, 23179753, 24383497, 24896083 and 2 more].